# C1y-C1z:*-O1a:C1x+C1y+C8y-C1x+C1y+C8y
KEGG reaction class RC01585 (atom-type changes at the reaction centre, the different atoms and the matched atoms)

Substrate-product pairs
* 3,6,9-Trihydroxypterocarpan / 3,9-Dihydroxypterocarpan
* (+)-Maackiain / (+)-6a-Hydroxymaackiain

Reactions
* 3,9-Dihydroxypterocarpan + [Reduced NADPH---hemoprotein reductase] + Oxygen <=> 3,6,9-Trihydroxypterocarpan + [Oxidized NADPH---hemoprotein reductase] + H2O (R03452)
* (+)-Maackiain <=> (+)-6a-Hydroxymaackiain (R07749)

Pathways
* Isoflavonoid biosynthesis (rn00943)
* Biosynthesis of secondary metabolites (rn01110)

Orthologs
* 3,9-dihydroxypterocarpan 6a-monooxygenase [EC:1.14.14.93] (K13261)
